lysophosphatidic acid
Mus musculus, Comparative Toxicogenomics Database, MeSH C032881

Lysophosphatidic acid results in increased expression of protein:
- Ccl12, Ccl28, Ccn1, Csf1, Cxcl12, Cxcl16, Hc, Il6st, Timp1 (PMID 25822713)
- Bcl2 (PMID 23251428)

Lysophosphatidic acid results in increased expression of mRNA:
- Acta2, Ccn2, Col1a2 (PMID 24706986)

Lysophosphatidic acid results in increased phosphorylation of protein:
- Bcar1, Ptk2, Ptk2b (PMID 11792571)

Lysophosphatidic acid analog results in increased expression of protein:
- Bcl2 (PMID 23251428)

Lysophosphatidic acid results in decreased expression of protein:
- Enpp2 (PMID 25896349)

Lysophosphatidic acid results in increased secretion of protein:
- Il6 (PMID 21821728)

Lysophosphatidic acid results in increased activity of protein:
- Pip5k1a (PMID 10913605)

Interactions in context:
- N-(4-chlorophenyl)-1-((3-(furan-2-yl)phenyl)carbonyl)piperidine-3-carboxamide inhibits the reaction [lysophosphatidic acid results in increased expression of ACTA2 mRNA] (PMID 24706986)
- lysophosphatidic acid analog inhibits the reaction [cobaltous chloride results in increased activity of CASP3 protein] (PMID 23251428)
- lysophosphatidic acid inhibits the reaction [cobaltous chloride results in increased activity of CASP3 protein] (PMID 23251428)
- 3-(4-(4-((1-(2-chlorophenyl)ethoxy)carbonyl amino)-3-methyl-5-isoxazolyl) benzylsulfanyl) propanoic acid inhibits the reaction [lysophosphatidic acid results in increased expression of CCL12 protein] (PMID 25822713)
- 3-(4-(4-((1-(2-chlorophenyl)ethoxy)carbonyl amino)-3-methyl-5-isoxazolyl) benzylsulfanyl) propanoic acid inhibits the reaction [lysophosphatidic acid results in increased expression of CCL28 protein] (PMID 25822713)
- 3-(4-(4-((1-(2-chlorophenyl)ethoxy)carbonyl amino)-3-methyl-5-isoxazolyl) benzylsulfanyl) propanoic acid inhibits the reaction [lysophosphatidic acid results in increased expression of CCN1 protein] (PMID 25822713)
- N-(4-chlorophenyl)-1-((3-(furan-2-yl)phenyl)carbonyl)piperidine-3-carboxamide inhibits the reaction [lysophosphatidic acid results in increased expression of CCN2 mRNA] (PMID 24706986)
- N-(4-chlorophenyl)-1-((3-(furan-2-yl)phenyl)carbonyl)piperidine-3-carboxamide inhibits the reaction [lysophosphatidic acid results in increased expression of COL1A2 mRNA] (PMID 24706986)
- 3-(4-(4-((1-(2-chlorophenyl)ethoxy)carbonyl amino)-3-methyl-5-isoxazolyl) benzylsulfanyl) propanoic acid inhibits the reaction [lysophosphatidic acid results in increased expression of CXCL12 protein] (PMID 25822713)
- 3-(4-(4-((1-(2-chlorophenyl)ethoxy)carbonyl amino)-3-methyl-5-isoxazolyl) benzylsulfanyl) propanoic acid inhibits the reaction [lysophosphatidic acid results in increased expression of CXCL16 protein] (PMID 25822713)
- DGKA protein promotes the reaction [lysophosphatidic acid results in increased activity of PIP5K1A protein] (PMID 10913605)
- 1,2-bis(2-aminophenoxy)ethane N,N,N',N'-tetraacetic acid acetoxymethyl ester inhibits the reaction [[ENPP2 protein co-treated with Capsaicin] results in increased abundance of lysophosphatidic acid] (PMID 19014389)
- 3-(2-methoxybenzylamino)-2-phenylpiperidine inhibits the reaction [[ENPP2 protein co-treated with Capsaicin] results in increased abundance of lysophosphatidic acid] (PMID 19014389)
- arachidonyltrifluoromethane inhibits the reaction [[ENPP2 protein co-treated with Capsaicin] results in increased abundance of lysophosphatidic acid] (PMID 19014389)
- bisindolylmaleimide I inhibits the reaction [[ENPP2 protein co-treated with Capsaicin] results in increased abundance of lysophosphatidic acid] (PMID 19014389)
- [[Capsaicin results in increased chemical synthesis of Lysophosphatidylcholines] which results in increased secretion of Lysophosphatidylcholines] promotes the reaction [ENPP2 results in increased chemical synthesis of lysophosphatidic acid] (PMID 19014389)
- Dizocilpine Maleate inhibits the reaction [[ENPP2 protein co-treated with Capsaicin] results in increased abundance of lysophosphatidic acid] (PMID 19014389)
- [ENPP2 protein co-treated with Capsaicin] results in increased abundance of lysophosphatidic acid (PMID 19014389)
- [ENPP2 protein co-treated with Lysophosphatidylcholines] results in increased chemical synthesis of lysophosphatidic acid (PMID 19014389)
- IL1B protein inhibits the reaction [lysophosphatidic acid results in decreased expression of ENPP2 protein] (PMID 25896349)
- [ONO-8430506 results in decreased activity of ENPP2 protein] which results in decreased abundance of lysophosphatidic acid (PMID 24599971, 25398768)
- [[ONO-8430506 results in decreased activity of ENPP2 protein] which results in decreased abundance of lysophosphatidic acid] which results in decreased expression of NFE2L2 (PMID 25398768)
- [ONO-8430506 results in decreased activity of ENPP2 protein] which results in decreased chemical synthesis of and results in decreased abundance of lysophosphatidic acid (PMID 25896349)
- [[ONO-8430506 results in decreased activity of ENPP2 protein] which results in decreased chemical synthesis of and results in decreased abundance of lysophosphatidic acid] which results in increased expression of ENPP2 mRNA (PMID 25896349, 25896349)
- TNF protein inhibits the reaction [lysophosphatidic acid results in decreased expression of ENPP2 protein] (PMID 25896349)
- U 0126 inhibits the reaction [[ENPP2 protein co-treated with Capsaicin] results in increased abundance of lysophosphatidic acid] (PMID 19014389)
- xestospongin C inhibits the reaction [[ENPP2 protein co-treated with Capsaicin] results in increased abundance of lysophosphatidic acid] (PMID 19014389)
- 3-(4-(4-((1-(2-chlorophenyl)ethoxy)carbonyl amino)-3-methyl-5-isoxazolyl) benzylsulfanyl) propanoic acid inhibits the reaction [lysophosphatidic acid results in increased expression of IL6ST protein] (PMID 25822713)
- 1-Butanol inhibits the reaction [lysophosphatidic acid results in increased activity of PIP5K1A protein] (PMID 10913605)
- 3-(4-(4-((1-(2-chlorophenyl)ethoxy)carbonyl amino)-3-methyl-5-isoxazolyl) benzylsulfanyl) propanoic acid inhibits the reaction [lysophosphatidic acid results in increased expression of TIMP1 protein] (PMID 25822713)

Effects on cell and tissue processes:
- 3-(4-(4-((1-(2-chlorophenyl)ethoxy)carbonyl amino)-3-methyl-5-isoxazolyl) benzylsulfanyl) propanoic acid inhibits the reaction [lysophosphatidic acid inhibits the reaction [cobaltous chloride results in increased positive regulation of apoptotic process]], in Neurons, Cell Line, Tumor (PMID 23251428)
- LPAR2 mRNA promotes the reaction [lysophosphatidic acid analog inhibits the reaction [cobaltous chloride results in increased positive regulation of apoptotic process]], in Neurons, Cell Line, Tumor (PMID 23251428)
- lysophosphatidic acid analog inhibits the reaction [cobaltous chloride results in increased positive regulation of apoptotic process], in Neurons, Cell Line, Tumor (PMID 23251428)
- lysophosphatidic acid inhibits the reaction [cobaltous chloride results in increased positive regulation of apoptotic process], in Neurons, Cell Line, Tumor (PMID 23251428)
- lysophosphatidic acid results in increased positive regulation of cytokine production involved in inflammatory response, in Adipose Tissue (PMID 26071407)
- [[ONO-8430506 results in decreased activity of ENPP2 protein] which results in decreased chemical synthesis of lysophosphatidic acid] which results in decreased positive regulation of cytokine production involved in inflammatory response, in Adipose Tissue (PMID 26071407)
- lysophosphatidic acid results in increased tube formation, in Endothelial Cells (PMID 18642114)
- [lysophosphatidic acid results in increased tube formation] which results in increased expression of LYVE1 protein, in Endothelial Cells (PMID 18642114)
- [lysophosphatidic acid results in increased tube formation] which results in increased expression of PDPN protein, in Endothelial Cells (PMID 18642114)
- [lysophosphatidic acid results in increased tube formation] which results in increased expression of PECAM1 protein, in Endothelial Cells (PMID 18642114)
- [lysophosphatidic acid results in increased tube formation] which results in increased expression of PROX1 protein, in Endothelial Cells (PMID 18642114)
